Molecular outcomes of ManLev-based selection
Characterizing glycosylation pathways. Kevin J Yarema, et al. Genome Biol. 2001;2(5):reviews0004.1-reviews0004.10. PMC138933, F6

Molecular outcomes of ManLev-based selection. Three mutational outcomes of metabolic selection include (1, red) a defect in UDP-GlcNAc 2-epimerase (a) that renders this enzyme refractory to feedback inhibition by CMP-Sia. The consequent increase in endogenous ManNAc production competitively excludes the unnatural substrate ManLev from the pathway, accounting for the 'low-SiaLev' phenotype. The continued flux of natural substrate through the pathway also explains the normal cell-surface glycan expression of these mutant cells. Another possible mutational outcome of a low-SiaLev selection is a defect in the sialic acid synthase (2, green). Like the mutant epimerase cells, these cells also have normal cell-surface glycan expression, with the internal defect being 'masked' by acquisition of exogenous Sia downstream of the defect. Finally, a 'high-SiaLev' phenotype results from neo-expression of poly-Sia (3, blue), as a result of upregulation of NCAM. Unlike the first two cell lines, these cells have aberrant cell-surface carbohydrate presentation, having gained expression of a carbohydrate epitope characteristic of highly metastatic cancer (Enzymes a through g are identified in the legend to Figure 5).

Candidate Homo sapiens genes, from OCR of the figure and alias matching: HMGN4, LARP6, DCLK1, ADGRL1, CLU, AKR1C4, GZMB, POLR3K, NCAM1, OPN1MW
